Kinetic measurements of one enzymatic reaction
Pseudomonas fluorescens: 4-hydroxyacetophenone monooxygenase (EC 1.14.13.84).
  - forward direction; rate law Michaelis-Menten; recombinant; pH 8, 30 °C; concentration(4-Aminoacetophenone) 0 to 1e-05 M, Km(4-Aminoacetophenone) 8.2e-07 M, concentration(NADPH) 0.00025 M, kcat 12.7 s^-1
Pseudomonas fluorescens: 4-hydroxyacetophenone monooxygenase (EC 1.14.13.84), hapE (Q93TJ5). Source: 4-Hydroxyacetophenone monooxygenase from Pseudomonas fluorescens ACB. A novel flavoprotein catalyzing Baeyer-Villiger oxidation of aromatic compounds (PMID 11322873).
  - forward direction; cofactor FAD; pH 8, 30 °C; concentration(unknown compound) 5e-08 to 1e-07 M, concentration(4-Aminoacetophenone) 2e-06 to 0.005 M, concentration(NADPH) 0.00025 M, kcat 12.3 ± 0.7 s^-1, kcat/Km(4-Aminoacetophenone) 4.1e+06 M^-1 s^-1, Km(4-Aminoacetophenone) 3e-06 ± 1e-06 M
Pseudomonas fluorescens: 4-hydroxyacetophenone monooxygenase (EC 1.14.13.84), hapE (Q93TJ5). Source: Substrate specificity and enantioselectivity of 4-hydroxyacetophenone monooxygenase (PMID 12514023).
  - forward direction; cofactor FAD; rate law Michaelis-Menten; recombinant; pH 7.5, 30 °C; concentration(NADPH) 0.00025 M, kcat 12.7 ± 0.7 s^-1, concentration(4-Aminoacetophenone) 0 to 1e-05 M, Km(4-Aminoacetophenone) 8.2e-07 ± 1e-07 M, kcat/Km(4-Aminoacetophenone) 1.5e+07 M^-1 s^-1
  - forward direction; cofactor FAD; rate law Michaelis-Menten; recombinant; pH 7, 30 °C; concentration(NADPH) 0.00025 M, concentration(4-Aminoacetophenone) 0 to 1e-05 M, Km(4-Aminoacetophenone) 8.7e-07 M, kcat 11 s^-1
  - forward direction; cofactor FAD; rate law Michaelis-Menten; recombinant; pH 9, 30 °C; Km(4-Aminoacetophenone) 9.9e-07 M, concentration(NADPH) 0.00025 M, kcat 11.1 s^-1, concentration(4-Aminoacetophenone) 0 to 1e-05 M

Reaction: H+ + NADPH + O2 + 4-Aminoacetophenone <-> H2O + NADP+ + (4-Aminophenyl)acetate (SABIO-RK)